Caption: Role of the stimulator of interferon genes (STING) signaling pathway in antitumor immunity. Dying tumor cell-derived DNA is delivered to dendritic cells (DCs) through an unknown mechanism. The DNA is recognized by cytosolic DNA sensor cGAS to produce cGAMP for STING activation and cytokines production, which stimulate the maturation of DCs and stimulate the cross-presentation of tumor associated antigens (TAA) to CD8+ T cells, which exhibit an antitumor immunity after proliferation and infiltration into tumor microenvironment.
Paper: Promising Targets for Cancer Immunotherapy: TLRs, RLRs, and STING-Mediated Innate Immune Pathways. Kai Li, et al. Int J Mol Sci. 2017 Feb;18(2):404. PMC5343938, F4
Pathway figure: Role of the stimulator of interferon genes (STING) signaling pathway in antitumor immunity
